Text mining of the figure suggests these Homo sapiens genes: SARM1, JUN, BAX
Text mining of the figure suggests these Mus musculus genes: Sarm1, Jun, Bax, Apk

Caption: After mechanical optic nerve injury (ONC) distinct injury signaling pathways appear to control somal (proximal to the site of injury) and axonal (distal to the site of injury) degeneration. Proximal to the site of injury a MAPK pathway that includes DLK/LZK and JNK2/3 activation activates the transcription factor JUN. JUN activation, presumably through altering the transcription of injured RGCs, leads to BAX activation and somal apoptosis. Also, an ER stress pathway and other factors have been shown to regulate RGC death after axonal injury. Axonal degeneration distal to the site of axonal injury is less well defined. After ONC injury, SARM1 deficiency lessons axonal degeneration; thus, the presence of SARM1 facilitates axonal degeneration presumably by consuming NAD+. The MAPK pathway, particularly the MAP2Ks (MKK4 and MKK7) and DLK have also been implicated in axonal degeneration. It is unclear (gray arrows) how important these molecules are for axonal degeneration in RGCs and whether they are upstream or downstream of SARM1 dependent events. “?” represents a presumed step(s) in the pathway that involve an unknown molecule(s).
Paper: Role of SARM1 and DR6 in retinal ganglion cell axonal and somal degeneration following axonal injury. Kimberly A. Fernandes, et al. Exp Eye Res. ;171:54-61. PMC5964014, F7
Pathway figure: Role of SARM1 and DR6 in retinal ganglion cell axonal and somal degeneration following axonal injury
